snd1 (ZFIN:ZDB-GENE-030131-3124)
GO-CAM causal activity model. Organism: Danio rerio.

Other statements:
- snd1 (located in cytoplasm) [direct assay: PMID 12753931]